Uracil Triphosphate (cpd30014) in ModelSEED biochemistry

Formed in:
- ATP + Uracil Diphosphate <=> ADP + Uracil Triphosphate (rxn34032, EC 2.7.4.6)
- ADP [inside] + Uracil Triphosphate [outside] <=> ADP [outside] + Uracil Triphosphate [inside] (rxn34163)
Consumed in:
- 50 Glucose-1-phosphate + 50 Uracil Triphosphate <=> 50 PPi + Starch + 50 Uracil Diphosphate (rxn33895, EC 2.7.7.9)
- Glucose-1-phosphate + Uracil Triphosphate <=> PPi + UDP-glucose (rxn33932, EC 2.7.7.9)
- ATP + NH3 + Uracil Triphosphate <=> ADP + Phosphate + CTP (rxn34035)